Discovery of the Mode of Action of Nitisinone
The Discovery of the Mode of Action of Nitisinone. Edward A. Lock. Metabolites. 2022 Oct;12(10):902. PMC9609752, F1

The metabolic pathway for tyrosine catabolism in humans and experimental animals, showing the enzymes involved, the known sites of inborn errors in metabolism and the site of action of the drug Nitisinone used to treat tyrosinaemia type 1 and alkaptonuria.
